Relations of Homo sapiens 3-Oxostearoyl-[acp] in Recon X, through Pathway Commons
The pairs below are inferred automatically from reactions and complexes. Any citations are for those, not for the pair itself.

3-Oxostearoyl-[acp] is produced from 3-Hydroxyoctadecanoyl-[acp] [PMID 4452359, 6137188, 7567999, 7834997, 8962082, 11750882]; carboxyacetyl-[acyl-carrier protein] [PMID 4452359, 6137188, 7567999, 7834997, 8962082, 11750882]; palmitoyl-[acyl-carrier protein] [PMID 4452359, 6137188, 7567999, 7834997, 8962082, 11750882].
3-Oxostearoyl-[acp] is used to produce 3-Hydroxyoctadecanoyl-[acp] [PMID 4452359, 6137188, 7567999, 7834997, 8962082, 11750882]; carboxyacetyl-[acyl-carrier protein] [PMID 4452359, 6137188, 7567999, 7834997, 8962082, 11750882]; palmitoyl-[acyl-carrier protein] [PMID 4452359, 6137188, 7567999, 7834997, 8962082, 11750882].
3-Oxostearoyl-[acp] reacts with carbon dioxide [PMID 4452359, 6137188, 7567999, 7834997, 8962082, 11750882]; holo-[acyl-carrier protein] [PMID 4452359, 6137188, 7567999, 7834997, 8962082, 11750882].